A compound

[Properties]
- Formula: C12H10
- Exact mass: 154.0783
- Mol weight: 154.21

The compound described above: Capillene
KEGG compound C16927

[Cross-references]
- CAS: 520-74-1
- PubChem: 96023419
- KNApSAcK: C00000329
- NIKKAJI: J11.822B
